SMARCAD1 (SWI/SNF-related, matrix-associated actin-dependent regulator of chromatin, subfamily a, containing DEAD/H box 1)
Signalling relations curated in SPIKE. Organism: Homo sapiens.

Upstream: ATM regulates (effect not stated) SMARCAD1 by phosphorylation [Matsuoka 2007, PMID 17525332]
Interacts with: TRIM28 (IP) [PMID 18675275]; MSH2 (IP) [PMID 18675275]